Organism: Mus musculus

Components:
zinc(2+) (CHEBI:29105)
Meaf6 (Chromatin modification-related protein MEAF6, UniProt Q2VPQ9)
Kat7 (Histone acetyltransferase KAT7, UniProt Q5SVQ0)
Jade2 (E3 ubiquitin-protein ligase Jade-2, UniProt Q6ZQF7)
Ing4 (Inhibitor of growth protein 4, UniProt Q8C0D7)

EC: 2.3.1.48
Rhea reactions: RHEA:21992
Evidence: biological system reconstruction evidence based on inference from background scientific knowledge used in manual assertion (ECO:0005547)

Complex: HBO1-4.2 histone acetyltransferase complex
Complex Portal accession: CPX-795
Also called: Ing4:Kiaa0239:Kat7:Meaf6 complex; Ing4:Phf15:Kat7:Meaf6 complex; Ing4:Jade2:Hbo1:Meaf6 complex; Ing4:Jade2:Hboa:Meaf6 complex; Ing4:Jade2:Myst2:Meaf6 complex; Ing4:Jade2:Kat7:Cenp-28 complex; Ing4:Jade2:Kat7:Eaf6 complex

Regulates chromatin modification and structure via histone acetylation. The HBO1 complex is a histone H4-specific acetyltransferase which targets H4K5/8/12 on chromatin and appears to be responsible for the bulk of histone H4 acetylation in vivo. It may also have a reduced activity toward histone H3. The p53 pathway appears to be a main target of the complex, at least in part through direct transcription regulation at the initiation site of p21/CDKN1A.

Properties: The Jade2 subunit acts as a scaffold protein for this complex and has two PHD-type zinc fingers which direct the acetylation of the H4 tail. There is no direct interaction between Kat7 and Ing4. Both subunits are bound to Jade2 that acts as a bridge to connect them. Meaf6 binds Jade2, but requires the presence of Ing4. The Ing4 subunit has a PHD-type zinc finger that mediates binding to histone H3 methylated at lysine 4 (H3K4me3), which appears to stimulate the activity of this complex.

Gene Ontology: regulation of DNA biosynthetic process (GO:2000278); H3 histone acetyltransferase activity (GO:0010484); nucleoplasm (GO:0005654); histone acetyltransferase complex (GO:0000123); regulation of cell cycle (GO:0051726); regulation of transcription, DNA-templated (GO:0006355); core promoter sequence-specific DNA binding (GO:0001046); regulation of cell growth (GO:0001558); DNA binding (GO:0003677); histone H4K5 acetyltransferase activity (GO:0043995); histone H4K8 acetyltransferase activity (GO:0043996); histone H4K12 acetyltransferase activity (GO:0043997)